Production of Tartrates by Cyanide-Mediated Dimerization of Glyoxylate: A Potential Abiotic Pathway to the Citric Acid Cycle
PMC3777280
